Metamitron
KEGG compound C10930
Also called: Goltix

Properties:
* Formula: C10H10N4O
* Exact mass: 202.0855
* Mol weight: 202.21

Classification:
* Pesticides > Pesticides > Herbicides > Triazinone herbicides

Cross-references:
* CAS: 41394-05-2
* PubChem: 13113
* ChEBI: 6791
* J-GLOBAL: J15.827E
